Compound: alpha-D-Ribose 1-methylphosphonate 5-phosphate
KEGG compound C20423

Properties:
* Formula: C6H14O10P2
* Exact mass: 308.0062
* Mol weight: 308.12

Reactions:
* alpha-D-Ribose 1-methylphosphonate 5-triphosphate + H2O <=> alpha-D-Ribose 1-methylphosphonate 5-phosphate + Diphosphate (R10186, EC 3.6.1.63)
* alpha-D-Ribose 1-methylphosphonate 5-phosphate + S-Adenosyl-L-methionine + Reduced acceptor <=> alpha-D-Ribose 1,2-cyclic phosphate 5-phosphate + Methane + L-Methionine + 5'-Deoxyadenosine + Acceptor (R10204, EC 4.7.1.1)

Pathways:
* Phosphonate and phosphinate metabolism (map00440)
* Metabolic pathways (map01100)

Cross-references:
* PubChem: 163312160
